Hypothetical model of wild and cultivated rice varieties in response to pathogen attack
Comparative analysis of the root transcriptomes of cultivated and wild rice varieties in response to Magnaporthe oryzae infection revealed both common and species-specific pathogen responses. Lei Tian, et al. Rice (N Y). 2018;11:26. PMC5910329, Fig. 7

Hypothetical model of wild and cultivated rice varieties in response to pathogen attack. a Defense responses of wild rice roots in response to Magnaporthe oryzae. In the roots of wild rice, fatty acids were degraded and served as precursors for diterpenoid synthesis. Fatty acids were desaturated by an ω-3 fatty acid desaturase to produce unsaturated fatty acids that were then used to promote linolenic acid synthesis. The linolenic acid subsequently promoted jasmonic acid (JA) synthesis which then induced systemic resistance and could promote chitinase activity. Starch was metabolized to produce shikimic acid for phenylpropanoid synthesis. The phenylpropanoid was then used to produce lignin that was subsequently infused into the cell walls of roots in order to increase resistance to M. oryzae. b Defense responses of cultivated rice roots in response to M. oryzae. In response to M. oryzae, roots of cultivated rice induced genes related to elongation of fatty acids. Elongated fatty acid is then promoted synthesis of wax and cutin which are infused into cell walls of roots to promote resistance to M. oryzae. Phenylpropanoid metabolism was elevated in response to the pathogen, and was directed to flavone synthesis rather than lignin synthesis. Solid arrows indicate the identified pathway. Dotted arrows indicate the supposed pathways. 1. Pathogen elicits WRKY TFs (Fig. ); 2. WRKY TFs elicit amylase (Table ); 3. Starch metabolite occurs (Table ); 4. Shikimic acid pathway assumably occurs; 5. Phenylpropanoid synthesis (Table ); 6. Lignin synthesis (Table , Additional file : Figure S5); 7. WRKY induces β-oxidase activity (Table ); 8. Fatty acid is degraded (Table ); 9. NADPH and acyl-CoA promote diterpenoid synthesis; 10. WRKY TFs induce ω-3 fatty acid desaturase activity (Table ); 11. ω-3 fatty acid desaturase promotes linolenic acid synthesis [Table and assumed, Simopoulos ()]; 12. JA synthesis occurs (Fig. ); 13. JA promotes chitinase activity (Fig. ); 14. ET synthesis is induced under stress; 15. JA and ET promote production of WRKY TFs [Fig. , Schluttenhofer and Yuan ]; ① Fatty acid synthesis is promoted (Table ); ② Fatty acid is accumulated (Table ); ③ Wax and cutin synthesis [Table , Lattanzio et al. ]; ④ Peroxisome is produced (Table ); ⑤ Phenylpropanoid metabolism occurs (Table ); ⑥ Flavone synthesis [Table , Zhao et al. ]. The dashed arrows and boxes represent the putative pathway in accordance to published literature, while the solid lines represent the findings of the present study. Steps 4 and 11 occur in mitochondria. The germinating spores shown represent the pathogen Magnaporthe oryzae. ET, ethylene; WRKY TFs, WRKY transcription factors
